Aromatic Acid Breakdown in Escherichia coli SE11
Subsystem of iECSE_1348, a genome-scale metabolic model of Escherichia coli SE11. It holds 16 reactions and 17 genes.

- 3 Nitrotyramine + H2O + O2 → 4 Hydroxy 3 Nitro Phenylacetaldehyde + Hydrogen peroxide + Ammonium in the periplasm. 3 Nitrotyramine oxygen oxidoreductase deaminating  flavin containing   periplasm, encoded by ECSE_1471. Rhea 35107, 35108; MetaNetX MNXR94937.
- 5-Carboxy-2-oxohept-3-enedioate → 2-Hydroxyhepta-2-4-dienedioate + CO2 in the cytosol. OPET decarboxylase, encoded by ECSE_4629. MetaNetX MNXR142617.
- 3 4 Dihydroxyphenylacetyl CoA + H2O → 3,4-Dihydroxyphenylacetaldehyde + CoA in the cytosol. Phenylacetyl CoA thioesterase, encoded by ECSE_1481. MetaNetX MNXR94847.
- 3,4-Dihydroxyphenylacetaldehyde + H2O + NAD+ → 3-4-Dihydroxyphenylacetate + 2 H+ + NADH in the cytosol. Aldehyde dehydrogenase  3 4 dihydroxyphenylacetaldehyde  NAD (EC 1.2.1.5, 1.2.1.29, 1.2.1.3), encoded by ECSE_1470. KEGG R03300; MetaNetX MNXR94831.
- 4-Hydroxyphenylacetaldehyde + H2O + NAD+ → 4-Hydroxyphenylacetate + 2 H+ + NADH in the cytosol. Aldehyde dehydrogenase  4 hydroxyphenylacetaldehyde  NAD (EC 1.2.1.53), encoded by ECSE_1470. MetaNetX MNXR95004.
- 3 Hydroxyphenylacetic acid [periplasm] + H+ [periplasm] → 3 Hydroxyphenylacetic acid [cytosol] + H+ [cytosol]. HPA permease, encoded by ECSE_4623. MetaNetX MNXR94898.
- 3 Hydroxyphenylacetic acid + H+ + NADH + O2 → 3-4-Dihydroxyphenylacetate + H2O + NAD+ in the cytosol. HPA monooxygenase (EC 1.14.14.9, 1.14.13.3), encoded by ECSE_4620 and ECSE_4621. KEGG R03299; MetaNetX MNXR94899.
- 3 5 Dihydroxyphenylacetyl CoA + H2O → 3 5 Dihydroxyphenylacetic acid + CoA in the cytosol. Phenylacetyl CoA thioesterase, encoded by ECSE_1481. MetaNetX MNXR94850.
- H2O + Phenylacetyl-CoA → CoA + Phenylacetic acid in the cytosol. Phenylacetyl CoA thioesterase (EC 3.1.2.23, 3.1.2.-, 3.1.2.20), encoded by ECSE_1481. KEGG R09840; MetaNetX MNXR102614.
- 4 Hydroxy 3 Nitro Phenylacetaldehyde + H2O + NAD+ → 4 Hydroxy 3 Nitro Phenylacetic acid + 2 H+ + NADH in the cytosol. Aldehyde dehydrogenase  4 hydroxy 3 nitrophenylacetaldehyde  NAD, encoded by ECSE_1470. Rhea 35151, 35153; MetaNetX MNXR95002.
- 4 Hydroxy 3 Nitro Phenylacetic acid + H2O → 4-Hydroxyphenylacetate + Ammonium in the cytosol. 4 hydroxy 3 nitrophenylacetate amidase, encoded by ECSE_4616. MetaNetX MNXR95003.
- H2O + 4 Hydroxyphenylacetyl CoA → 4-Hydroxyphenylacetate + CoA in the cytosol. Phenylacetyl CoA thioesterase (EC 3.1.2.20), encoded by ECSE_1481. MetaNetX MNXR95052.
- 2 Hydroxyphenylacetyl CoA + H2O → 2-Hydroxyphenylacetate + CoA in the cytosol. Phenylacetyl CoA thioesterase, encoded by ECSE_1481. MetaNetX MNXR94827.
- 3 Hydroxyphenylacetyl CoA + H2O → 3 Hydroxyphenylacetic acid + CoA in the cytosol. Phenylacetyl CoA thioesterase (EC 3.1.2.23, 3.1.2.20), encoded by ECSE_1481. MetaNetX MNXR94976.
- Hydrogen + O2 + Phenylacetyl-CoA → 2 3 Dihydroxy 2 3 dihydrophenylacetyl CoA in the cytosol. Phenylacetyl CoA oxygenase/reductase, encoded by (ECSE_1473 and ECSE_1474 and ECSE_1475 and ECSE_1476 and ECSE_1477) or (ECSE_1473 and ECSE_1474 and ECSE_1475 and ECSE_1476). MetaNetX MNXR94975.
- Phenylacetic acid [extracellular space] ⇌ Phenylacetic acid [periplasm]. Phenylacetic acid transport via outer membrane porin, encoded by ECSE_0261 or ECSE_0988 or ECSE_1460 or ECSE_2483. MetaNetX MNXR102320.